# Niraparib (USAN)
KEGG drug D10140

## Properties
Formula: C19H20N4O
Exact mass: 320.1637
Mol weight: 320.3883

## Efficacy
Antineoplastic, PARP inhibitor

## Targets
PARP1
PARP2

## Pathways of the targets
Apoptosis (hsa04210)
Necroptosis (hsa04217)

## Class
Antineoplastic
DG02942  PARP inhibitor

## Classification
Anatomical Therapeutic Chemical (ATC) classification > L ANTINEOPLASTIC AND IMMUNOMODULATING AGENTS > L01 ANTINEOPLASTIC AGENTS > L01X OTHER ANTINEOPLASTIC AGENTS > L01XK Poly (ADP-ribose) polymerase (PARP) inhibitors > L01XK02 Niraparib
Drug groups > Antineoplastic > DG02942  PARP inhibitor > DG03120  Niraparib
Target-based classification of drugs > Enzymes > Transferases (EC2) > Pentosyltransferases > PARP1
Target-based classification of drugs > Enzymes > Transferases (EC2) > Pentosyltransferases > PARP2

## Comment
ATC code: L01XK02
Chemical structure group: DG03120
Product (DG03120): D11895<JP/US>
Product (mixture): D12653<US>

## Cross-references
CAS: 1038915-60-4
PubChem: 135626858
ChEBI: 176844
PDB-CCD: 3JD[PDBj]
LigandBox: D10140
